Formate <=> CO2
KEGG reaction R09094

Equation
Formate <=> CO2

Compounds
CO2 (C00011, CO2)
Formate (C00058, CH2O2)

Substrate-product pairs
CO2 / Formate (RC02796)
